Pathway figure: Biosynthetic pathway of flavonoids and the heat map of changes in transcripts in flavonoid metabolism
Paper: Effects of Supplemental Lighting on Flavonoid and Anthocyanin Biosynthesis in Strawberry Flesh Revealed via Metabolome and Transcriptome Co-Analysis. Shen Chen, et al. Plants (Basel). 2024 Apr;13(8). PMC11055167, F5

Caption: The biosynthetic pathway of flavonoids and the heat map of changes in transcripts in flavonoid metabolism. Rectangles marked with red and yellow backgrounds represent increased abundances of transcripts in RB vs. CK and UVB vs. CK, respectively. The blue background represents reduced abundances of transcripts in RB vs. CK and UVB vs. CK
